anaerobic energy metabolism (invertebrates, mitochondrial)

Source: MetaCyc pathway diagram

Identifier: PWY-7384

Processes:
1. (S)-malate + NAD+ => pyruvate + NADH + CO2
   catalysed by: malic enzyme (NAD); (S)-malate dehydrogenase (NAD+, pyruvate-forming) (malic enzyme large subunit, malic enzyme small subunit); NAD+-dependent malic enzyme, mitochondrial (needs or is activated by fumarate [mitochondrial matrix], oxalate [mitochondrial matrix], Mg2+ [mitochondrial matrix], Mn2+ [mitochondrial matrix]) (inhibited by 4,4'-dithiodipyridine [mitochondrial matrix], diacetyl [mitochondrial matrix], oxalate [mitochondrial matrix], diethylpyrocarbonate [mitochondrial matrix], Cd2+ [mitochondrial matrix], N-ethylmaleimide [mitochondrial matrix], 5,5'-dithio-bis-2-nitrobenzoate [mitochondrial matrix]); MaeA (needs or is activated by Mn2+, asp) (inhibited by oxaloacetate, coenzyme A, (S)-malate, acetyl-CoA, NAD+, ATP); MaeE; NAD-dependent malic enzyme, mitochondrial; malic enzyme (NAD) [mitochondrion]; malic enzyme (NAD) [mitochondrion] (needs or is activated by coenzyme A [mitochondrion], Mn2+ [mitochondrion], acetyl-CoA [mitochondrion])
2. pyruvate + NAD+ + coenzyme A <=> NADH + CO2 + acetyl-CoA
   catalysed by: pyruvate dehydrogenase complex (dihydrolipoyl dehydrogenase-binding protein, dihydrolipoyllysine-residue acetyltransferase, pyruvate dehydrogenase β subunit, PDHA1, dihydrolipoyl dehydrogenase subunit); pyruvate dehydrogenase complex (pyruvate dehydrogenase E1 component β subunit, pyruvate dehydrogenase E1 component α subunit (somatic), dihydrolipoyl dehydrogenase monomer, E3BP, PDC-E2); pyruvate dehydrogenase complex (dihydrolipoyl transacetylase, pyruvate dehydrogenase, dihydrolipoyl dehydrogenase) (needs or is activated by Mg2+ [chloroplast], palmitate [chloroplast]) (inhibited by NADH [chloroplast], acetyl-CoA [chloroplast], oleate [chloroplast]); pyruvate dehydrogenase complex (pyruvate dehydrogenase component E1β subunit, pyruvate dehydrogenase dihydrolipoamide dehydrogenase binding protein, pyruvate dehydrogenase dihydrolipoamide acetyltransferase component, pyruvate dehydrogenase dihydrolipoamide dehydrogenase component, pyruvate dehydrogenase component E1α subunit); pyruvate dehydrogenase complex (PdhA, PdhB, PdhC, PdhD); pyruvate dehydrogenase complex (PdhD, PdhC, PdhA, PdhB); pyruvate dehydrogenase (AceE, Lpd, AceF)
3. succinate + acetyl-CoA => succinyl-CoA + acetate
   catalysed by: AarC
4. succinate + ATP + coenzyme A <=> succinyl-CoA + ADP + phosphate
   catalysed by: succinyl-CoA synthetase (SucD, SucC) (needs or is activated by Mg2+, ADP); succinate-CoA ligase; succinyl-CoA synthetase; Succinyl-CoA ligase [ADP-forming] (SucC, SucD); succinyl-CoA synthetase (succinyl-CoA synthetase α-2 subunit, succinyl-CoA synthetase β subunit); succinyl-CoA synthetase (SucD, SucC); succinyl-CoA synthetase (succinyl-CoA synthetase α subunit, succinyl-CoA synthetase β subunit); (ADP-forming) succinyl-CoA ligase (succinyl-CoA ligase alpha subunit, (ADP-forming) succinyl-CoA ligase beta subunit); succinyl-CoA synthetase [mitochondrion]
5. succinyl-CoA <=> (R)-methylmalonyl-CoA
   catalysed by: MCM; methylmalonyl-CoA mutase (methylmalonyl-CoA mutase α subunit, methylmalonyl-CoA mutase β subunit); methylmalonyl-CoA mutase (methylmalonyl-CoA mutase large subunit, methylmalonyl-CoA mutase small subunit); methylmalonyl-CoA mutase; McmA; methylmalonyl-CoA mutase [mitochondrion]; ScpA (needs or is activated by adenosylcobalamin) (inhibited by Zn2+, Mn2+); methylmalonyl-CoA mutase (MutB, MutA)
6. (R)-methylmalonyl-CoA <=> (S)-methylmalonyl-CoA
   catalysed by: Epi; methylmalonyl CoA epimerase; methylmalonyl-CoA epimerase; methylmalonyl-CoA epimerase [mitochondrial matrix]; DL-methylmalonyl-CoA racemase (needs or is activated by Mn2+, Co2+, succinyl-CoA, Fe2+) (inhibited by acetyl-CoA, EDTA, butanoyl-CoA, Cu2+, Zn2+, glutaryl-CoA, Cd2+, propanoyl-CoA, octanoyl-CoA, coenzyme A, malonyl-CoA)
7. ADP + H+ + (S)-methylmalonyl-CoA + phosphate <=> hydrogencarbonate + propanoyl-CoA + ATP
   catalysed by: propionyl-CoA carboxylase (Propionyl-CoA carboxylase beta chain, mitochondrial, Propionyl-CoA carboxylase alpha chain, mitochondrial); PccB; acyl CoA carboxylase (AccB, PccB, AccC); acyl CoA carboxylase holoenzyme (acyl CoA carboxylase biotin carboxylase subunit, acyl CoA carboxylase carboxyltransferase subunit, acyl CoA carboxylase biotin carboxyl carrier protein subunit) (needs or is activated by biotin) (inhibited by succinyl-CoA, coenzyme A, malonyl-CoA); propionyl-CoA carboxylase (propionyl-CoA carboxylase α subunit, propionyl-CoA carboxylase β subunit); propionyl-CoA carboxylase (PccB, PccA); propionyl-CoA carboxylase [mitochondrial matrix] (inhibited by K+ [mitochondrial matrix], Na+ [mitochondrial matrix])
8. succinate + propanoyl-CoA <=> succinyl-CoA + propanoate
   catalysed by: propionyl-CoA:succinate CoA transferase; ScpC; propionyl-CoA:succinate CoA transferase [mitochondrial matrix]; succinyl-CoA:acetate CoA-transferase [mitochondrion]
9. fumarate [mitochondrial matrix] + a rhodoquinol => succinate [mitochondrial matrix] + a rhodoquinone
   catalysed by: fumarate reductase complex (Fp, Ip, CybS, CybL) (needs or is activated by a [3Fe-4S] iron-sulfur cluster [mitochondrial inner membrane], a [2Fe-2S] iron-sulfur cluster [mitochondrial inner membrane], a [4Fe-4S] iron-sulfur cluster [mitochondrial inner membrane], heme b [mitochondrial inner membrane], FAD [mitochondrial inner membrane]) (inhibited by nafuredin [mitochondrial inner membrane], flutolanil [mitochondrial inner membrane], atpenin A5 [mitochondrial inner membrane])
10. (S)-malate <=> H2O + fumarate
   catalysed by: FumC; fumarate hydratase; fumarase; FumC (inhibited by tungstate, citrate); FumA (needs or is activated by a [4Fe-4S] iron-sulfur cluster) (inhibited by Ag+, superoxide, Hg2+, Zn2+, 2-hydroxy-3-nitropropionate, Cd2+); fumarase (inhibited by meso-tartrate [mitochondrial matrix], NAD+ [mitochondrial matrix], ATP [mitochondrial matrix]); FumB (inhibited by superoxide); FumD; FumE
